EC 2.7.10.2: non-specific protein-tyrosine kinase (BRENDA) (part 6 of 31)

Natural substrates and products (continued):
- enzyme may serve specialized functions in hemopoietic cells, it is possible that damage to HCK may contribute to the pathogenesis of some human leukemias; Homo sapiens [Quintrell 1987]
- enzyme plays a critical role in a variety of signal transduction pathways; Gallus gallus [Williams 1997]
- enzyme plays a pivotal role in cell signal transduction; Homo sapiens [Bennett 1994]
- enzyme-deficient endothelial cells shows reduced migration, as well as decreased cell proliferation and survival in vivo; Mus musculus [Angelucci 2007]
- functions during reinitiation of meiotic division; Xenopus laevis [Sagata 1988]
- importance of the function of activin receptor in the regulatory mechanism for body axis formation; Xenopus laevis [Kondo 1991]
- in a cell cycle the wee1 kinase is phosphorylated at M-phase, phosphorylation occurs in the N-terminal domain resulting in inactivation of the kinase activity. The N-terminal domain, or the entire molecule is extensively phosphorylated by cdc2-cyclin B kinase; Mus musculus [Honda 1995]
- insensitivity to anti-mullerian hormone is due to a mutation in the human anti-mullerian hormone receptor; Homo sapiens [Imbeaud 1995]
- involved in signal transduction; Xenopus laevis [Mathews 1992]
- involved in signal transduction by association with a number of membrane receptors; Homo sapiens [Mulhern 1997]
- involvement of the Jak-3 Janus kinase in signalling by interleukins 2 and 4 in lymphoid and myeloid cells; Mus musculus [Witthuhn 1994]
- is likely to participate in a variety of integrin-extracellular-matrix-dependent signaling events during morphogenesis; Xenopus laevis [Hens 1995]
- it may be involved in key regulatory processes; Homo sapiens [Hao 1991]
- lskT-encoded protein-tyrosine kinase may aid in transducing proliferative or differentiative signals unique to lymphocytes; Mus musculus [Garvin 1988]
- mRIP3 uses a novel mechanism to induce death; Mus musculus [Pazdernik 1999]
- may be specifically involved in the cell growth of hepatocytes or in the step of hepatocarcinogenesis; Mus musculus [Mano 1990]
- may have a role in human cancer; Homo sapiens [Cance 1994]
- may interact with the intracellular domain of cell surface receptors; Mus musculus [Stanley 1991]
- may play a role in the growth and differentiation of hematopoietic cells; Homo sapiens [Tamagnone 1994]
- may play an important role in thymopoiesis, role in controlling cellular growth and differentiation; Homo sapiens [Islam 1995]
- mullerian inhibiting substance causes regression of the fetal Mullerian duct on binding a heteromeric complex of types I and II cell-surface receptors in the fetal urogenital ridge. The anti-mullerian hormone type II receptor provides specificity for mullerian inhibiting substance; Rattus norvegicus [Teixeira 1999]
- mutations in the activin receptor-like kinase 1 gene in hereditary haemorrhagic telangiectasia type 2; Homo sapiens [Johnson 1996]
- mutations in the gene encoding the Drosophila tyrosine kinase Abelson substantially enhanced the severity of the CNS phenotype of armadillo mutations, consistent with these proteins functioning co-operatively at adherens junctions in both the CNS and the epidermis; Drosophila melanogaster [Loureiro 1998]
- mutations of Jak-3 gene in patients with autosomal severe combined immune deficiency; Homo sapiens [Macchi 1995]
- mutations of the Janus family kinase JAK3 are responsible for autosomal recessive severe combined immunodeficiency. Abnormalities in tyrosine phosphorylation of JAK3 in response to interleukin-2 (IL-2) and IL-4 is present in all patients. In one patient carrying a single amino acid change, Glu481Gly, in the JH3 domain of JAK3, a partially conserved IL-2 responses is observed resulting in reduced but detectable levels of JAK3 and STAT5 phosphorylation. A single cysteine to arginine substitution, Cys759Arg, results in high basal levels of constitutive JAK3 tyrosine phosphorylation unresponsive to either downregulation by serum starvation or cytokine-mediated upregulation; Homo sapiens [Candotti 1997]
- oncogene v-fps induces fibrosarcomas in birds; Avian sarcoma virus, Avian sarcoma virus PRCII [Huang 1984]
- p135tyk2 tyrosine kinase directly binds and tyrosine phosphorylates alpha subunit of the type I IFN receptor, IFN-R. Tyk2 protein functions as part of a receptor complex to initiate intracellular signaling in response to type I interferons; Homo sapiens [Colamonici 1994]
- p38 MAP kinase inhibitor SB203580 and protein tyrosine kinase inhibitor tyrphostin 25 combined can be used for inhibition of matrix metalloproteinase-9 expression, overview; Homo sapiens [Nguyen 2006]
- p56lck can positively regulate T-cell functions and it mediates at least some of the effects of CD4 and CD8 on T-cell activation; Mus musculus [Abraham 1991b]
- p56lck participates in lymphocyte-specific signal transduction pathways. Disturbances in lck expression may contribute to the pathogenesis of some human neoplastic diseases; Mus musculus [Abraham 1991a]
- participate in signalling pathways activated in response to cell interaction, role for FAK in gastrulation; Xenopus laevis [Zhang 1995]
- participates in signal transduction events regulating the growth, differentiation and function of phagocytes; Homo sapiens [Zhang 1997]
- participates in the signalling pathways of a broad range of cytokines; Mus musculus [Merkel 1999]
- perinatal lethality and blocked B-cell development in mice lacking the tyrosine kinase Syk. Syk-deficient radiation chimaeras fail to accumulate mature B cells, Syk-deficient mice show impaired development of thymocytes using the V gamma 3 variable region gene, Syk is not required for signalling through the IL-2 and G-CSF receptors; Mus musculus [Turner 1995]
- plays important roles in cell adhesion, functions downstream of integrins, enzyme is involved in integrin-mediated cell adhesion signaling; Drosophila melanogaster [Fujimoto 1999]
- possible function during secondary steps of tumor progression; Xiphophorus hellerii [Hannig 1991]
- protein kinases and protein phosphatases regulate enzyme activities in the cell, overview; eukaryota [Hunter 1995]
- protein tyrosine kinase-dependent modulation of voltage-dependent potassium channels by genistein in cardiac ventricular myocytes; Rattus norvegicus [Gao 2004]
- protein tyrosine kinases are involved in downstream signaling pathways, e.g. BCR/ABL kinase in the phosphatidylinositol 3'-kinase pathway, required for regulation of cell differentiation and cell cycle regulation, BCR/ABL and several other constitutive protein tyrosine kinases are activated in myeloid malignancies, overview, protein deregulation probable due to fusion gene formation because of chromosomal translocations or as distinct gain-of-function point mutations, autophosphorylation of BCR/ABL kinase at Tyr177 is essential for myeloid leukomogenesis in vivo, expression of BCR/ABL kinase leads to functional downregulation of the basal transcription factor TFIIH involved in nucleotide excision DNA repair pathway, and to activation of RAD51 also involved in DNA repair, overview; Homo sapiens [Anastasiadou 2003]
- protein tyrosine kinases are involved in downstream signaling pathways, e.g. BCR/ABL kinase in the phosphatidylinositol 3'-kinase pathway, required for regulation of cell differentiation and cell cycle regulation, expression of BCR/ABL kinase leads to functional downregulation of the basal transcription factor TFIIH involved in nucleotide excision DNA repair pathway, and to activation of RAD51 also involved in DNA repair, overview; Mus musculus [Anastasiadou 2003]
- protein tyrosine kinases play a critical role in the modulation of a wide range of cellular events such as cell division, cell differentiation, and cell metabolism, over-stimulation of PTKs impairs normal cell growth, resulting in oncogenic transformation, regulation of enzyme activity occurs in dynamic oscillatory behaviour, patterns and mechanism, overview; Homo sapiens [Calvert-Evers 2003]
- protein-tyrosine kinase Syk plays a central role in Fcgamma receptor-mediated phagocytosis in the adaptive immune system, and is required for pathogen engulfment in complement-mediated phagocytosis; Homo sapiens [Shi 2006]
- required maternally for the establishment of the normal array of embryonic segments; Drosophila melanogaster [Binari 1994]
- role for JAK1 kinase in the differentiation or function of a subset of CNS neurons; Mus musculus [Yang 1993]
- role for JAK3 in hematopoiesis and T- and B-cell development; Mus musculus [Gurniak 1996]
- sensitizes mammary epithelial cells to epidermal growth factor; Homo sapiens [Kamalati 1996]
- signal transduction by TGF bet involves the formation of a heteromeric complex of two different serine/threonine kinase receptors; Homo sapiens [Franzen 1993]
- specifically phosphorylates Tyr527 of p60c-src from neonatal rat brain. Specifically phosphorylates a negative regulatory site of p60c-src; Rattus norvegicus [Nada 1991]
- spleen tyrosine kinase Syk modulates epidermal growth factor receptor EGFR signalling in mammary epithelial cells acting as a negative controle element, regulation of EGFR by activation of the autophosphorylation activity of EGFR, but not of HER2 and HER3, overview; Homo sapiens [Ruschel 2004]
- tandem ZAP-70 SH2 domains bind phosphorylated, but not nonphosphorylated, T cell antigen receptor zeta cyt. The NH2-terminal ZAP-70 SH2 domain also binds to T cell antigen receptor zeta cyt but with 100-fold lower affinity. No binding is observed with the COOH-terminal ZAP-70 SH2 domain. Similar studies demonstrate that the ZAP-70 tandem SH2 domain can bind a T cell antigen receptor zeta 3 TAM peptide in which both tyrosine residues are phosphorylated: Little or no binding is observed with peptides phosphorylated at only one tyrosine residue, or a nonphosphorylated peptide. Binding of the tandem SH2 domains to the other two TCR zeta TAM peptides and to a CD3 epsilon TAM peptide is also observed. All four doubly tyrosine phosphorylated TAM peptides cross-compete with each other for binding to the tandem SH2 domains of ZAP-70. The affinity of these peptides for the tandem SH2 construct demonstrates a hierarchy of TAM zeta 1, TAM zeta 2, TAM epsilon, TAM zeta 3; Homo sapiens [Isakov 1995]
- the BCR-ABL tyrosine kinase is inhibited in Philadelphia chromosome-positive chronic myeloid leukemia, CML, overview; Homo sapiens [Tauchi 2006]
- the Brutons tyrosine kinase is a critical signaling mediator downstream of the B cell Ag receptor, plays a role in regulating TLR-induced cytokine production, and is required for TLR-induced IL-10 production in multiple macrophage populations and in TLR signaling, overview, X-linked agammaglobulinemia is caused by mutations in Btk resulting in multiple defects in B cell development and function, and recurrent bacterial infections, Btk-dependent induction of NFkappaB and AP-1 DNA binding activity; Mus musculus, Mus musculus C57BL/6 [Schmidt 2006]
- the Fes tyrosine kinase is regulated via its SH2 domain; Homo sapiens [Takashima 2003]
- the Janus kinase is involved in the JAK-STAT signaling cascade causing inflammatory activity in the brain; Homo sapiens [Kim 2003b]
- the Src family of protein kinases mediates mitogenic signal transduction, and constitutive activation of the enzymes is associated with tumorigenesis; Homo sapiens [Chong 2006]
- the Src protein tyrosine kinase p56Lck plays a critical role in the O2 sensitivity of Kv1.3 channels and in signalling during hypoxia in T lymphocytes, overview; Homo sapiens [Szigligeti 2006]
- the Src tyrosine kinase regulates and stimulates silica particle formation in epithelium which induces chemokine KIP-2 release activating the signaling cascade via phosphorylation of MAPK and ERK, overview; Rattus norvegicus [Ovrevik 2004]
- the Src tyrosine kinase regulates and stimulates silica particle formation in lung epithelium which induces interleukin-8 release activating the signaling cascade via phosphorylation of MAPK and ERK, overview; Homo sapiens [Ovrevik 2004]
- the Src-family tyrosine kinase fyn phosphorylates phosphatidylinositol 3-kinase enhancer-activating Akt, preventing its apoptotic cleavage and promoting cell survival, overview; Homo sapiens [Tang 2007]
- the Syk family tyrosine kinase ZAP-70 is required to couple the activated T-cell antigen receptor TCR to downstream signaling pathways, binding of TCR via its SH2 domains, regulation mechanism, overview; Homo sapiens [Brdicka 2005]
- the activin receptor-like kinase 1 gene is the second locus for the autosomal dominant vascular disease hereditary hemorrhagic telangiectasia; Homo sapiens [Berg 1997]
- the enzyme is involved in cytokine signaling; Mus musculus [Frenzel 2006]
- the enzyme is involved in regulation of sperm capacitation, signal transduction mechanism, capacitation mechanism, overview; Sus scrofa [Tardif 2003]
- the enzyme is regulated in balance with protein tyrosine phosphatase, complex regulation mechanism, overview, the enzyme has decreasing effect, opposing to receptor protein tyrosine kinase EGFR, on volume-sensitive chloride current in atrial myocytes, overview; Homo sapiens [Du 2004]
- the enzyme plays an important role in the self-renewal and as comitogen in the movement of stem cells out of the haematopoietic stem cell pool into the progeny pool, regulation of bone marrow cell migration; Mus musculus [Law 2003]
- the enzyme transduces signals initiated by integrin engagement and G protein-coupled receptors. Several splice isoforms of FAK are preferentially expressed in rat brain, some of which have an increased autophosphorylation activity; Mus musculus [Burgaya 1997]
- the enzyme tyrosine phosphorylates a wide range of proteins, especially nuclear matrix proteins; Homo sapiens [Nakayama 2006]
- the kinase induces progression through the cell cycle for both meiotic and mitotic cells; Xenopus laevis [Freeman 1989]
- the receptor controls dauer larva development; Caenorhabditis elegans [Estevez 1993]
- the receptor shares two-hit inactivation mechanism with tumor suppressor genes and mutation of it may occur in the early stage of tumorgenesis; Homo sapiens [Lu 1996]
- transcriptionally induced in normal T cells by interleukin 2 stimulation, roles in T cell proliferation and differentiation; Homo sapiens [Tanaka 1993]
- transforming growth factor-beta regulates cell cycle progression by a unique signaling mechanism that involves its binding to the type II TGF beta receptor and activation of type I; Homo sapiens [Vellucci 1997]
- type II receptor isoforma exist which play preferential binding to TGF-beta2 and have their own defined role in debvelopment; Mus musculus [Lawler 1994]
- tyrosine kinase Fyn determines the specific localization of TrkB brain-derived neurotrophic factor, BDNF, receptor in to intracellular lipid rafts in cortical and hippocampal membranes, this process is critically dependent on the tyrosine kinase Fyn, overview, role for lipid rafts in neurotrophin signaling; Rattus norvegicus [Pereira 2007]
- tyrosine kinase Fyn determines the specific localization of TrkB brain-derived neurotrophic factor, BDNF, receptor to intracellular lipid rafts in cortical and hippocampal membranes, this process is critically dependent on the tyrosine kinase Fyn, overview, role for lipid rafts in neurotrophin signaling; Mus musculus [Pereira 2007]
- tyrosine kinase Src is a key enzyme in mammalian signal transduction and an important target for anticancer drug discovery; Homo sapiens [Kemble 2006]
- tyrosine kinases play a fundamental role in cell proliferation, survival, adhesion, and motility and have also been shown to mediate malignant cell transformation, Brk may play a key role in lymphomagenesis; Homo sapiens [Kasprzycka 2006]
- yes gene product is likely to play an important role in oogenesis or early development; Xenopus laevis [Steele 1989a]
- additional information; comment, then products: dynamics of BCR-ABL kinase domain mutations in chronic myeloid leukemia after sequential treatment with multiple tyrosine kinase inhibitors, overview (not stated); Homo sapiens [Cortes 2007]
- additional information; comment, then products: spleen tyrosine kinase Syk is necessary for E-selectin-induced alpha(L)beta(2) integrin-mediated rolling on intercellular adhesion molecule-1, neutrophil activation pathways, overview (not stated); Mus musculus [Zarbock 2007]
- ATP + [androgen receptor]-L-tyrosine -> ADP + [androgen receptor]-L-tyrosine phosphate; Homo sapiens [Gelman 2014]
- ATP + [aryl hydrocarbon receptor]-L-tyrosine -> ADP + [aryl hydrocarbon receptor]-L-tyrosine phosphate (Src tyrosine kinases are involved in a signaling transduction pathway activating aryl hydrocarbon receptor AhR-mediated signalling by omeprazole or 2,3,7,8-tetrachlorodibenzo-4-dioxin TCDD ligand-binding, AhR phosphorylation at Tyr320, the omeprazole-dependent mechanism probably involves S318 and K316); Homo sapiens [Backlund 2005]
- ATP + [c-Cbl]-L-tyrosine -> ADP + [c-Cbl]-L-tyrosine phosphate (proto-oncogenic PTK protein substrate); Homo sapiens [Grossmann 2004]
- ATP + [disabled-1 adaptor protein]-L-tyrosine -> ADP + [disabled-1 adaptor protein]-L-tyrosine phosphate (activation of disabled-1 adaptor protein Dab1, which is responsible for regulation of neuronal migrations during mammalian brain development, Reelin induces tyrosine-phosphorylated-Dab1 degradation and downregulates Dab1 expression in primary cortical neurons, mutant non-phosphorylated Dab1 are not degraded, pathway regulation, overview); Mus musculus, Mus musculus C57BL6J/129Sv [Arnaud 2003]
- ATP + [estrogen receptor alpha]-L-tyrosine -> ADP + [estrogen receptor alpha]-L-tyrosine phosphate (product: estrogen receptor alpha associates with c-Abl nonreceptor tyrosine kinase. The direct interaction is mediated by two PXXP motifs of estrogen receptor alpha and the c-Abl SH3 domain. Estrogen receptor alpha can be phosphorylated on residues Y52 and Y219. Phosphorylation by c-Abl stabilizes estrogen recptor alpha, resulting in enhanced estrogen receptor alpha transcriptional activity and increased expression of endogenous target genes. Phosphorylation at the Y219 site affects DNA binding and dimerization by estrogen receptor alpha. c-Abl kinase activity is required for regulation of the estrogen receptor alpha function, and a Y52F/Y219F mutant estrogen receptor leads to reduced breast cancer cell growth and invasion); Homo sapiens [He 2010]
- ATP + [FAK]-L-tyrosine -> ADP + [FAK]-L-tyrosine phosphate (activation of FAK during epiboly and gastrulation by dynamic phosphorylation at Tyr861); Danio rerio [Tsai 2005]

References:
[Loureiro 1998] Loureiro, J.; Peifer, M. Roles of Armadillo, a Drosophila catenin, during central nervous system development (1998), Curr. Biol., 8, 622-632.
[Williams 1997] Williams, J.C.; Weijland, A.; Gonfloni, S.; Thompson, A.; Courtneidge, S.A.; Superti-Furga, G.; Wierenga, R.K. The 2.35 A crystal structure of the inactivated form of chicken Src: a dynamic molecule with multiple regulatory interactions (1997), J. Mol. Biol., 274, 757-775.
[Huang 1984] Huang, C.C.; Hammond, C.; Bishop, J.M. Nucleotide sequence of v-fps in the PRCII strain of avian sarcoma virus (1984), J. Virol., 50, 125-131.
[Abraham 1991a] Abraham, K.M.; Levin, S.D.; Marth, J.D.; Forbush, K.A.; Perlmutter, R.M. Thymic tumorigenesis induced by overexpression of p56lck (1991), Proc. Natl. Acad. Sci. USA, 88, 3977-3981.
[Abraham 1991b] Abraham, N.; Miceli, M.C.; Parnes, J.R.; Veillette, A. Enhancement of T-cell responsiveness by the lymphocyte-specific tyrosine protein kinase p56lck (1991), Nature, 350, 62-66.
[Garvin 1988] Garvin, A.M.; Pawar, S.; Marth, J.D.; Perlmutter, R.M. Structure of the murine lck gene and its rearrangement in a murine lymphoma cell line (1988), Mol. Cell. Biol., 8, 3058-3064.
[Mulhern 1997] Mulhern, T.D.; Shaw, G.L.; Morton, C.J.; Day, A.J.; Campbell, I.D. The SH2 domain from the tyrosine kinase Fyn in complex with a phosphotyrosyl peptide reveals insights into domain stability and binding specificity (1997), Structure, 5, 1313-1323.
[Quintrell 1987] Quintrell, N.; Lebo, R.; Varmus, H.; Bishop, J.M.; Pettenati, M.J.; Le Beau, M.M.; Diaz, M.O.; Rowley, J.D. Identification of a human gene (HCK) that encodes a protein-tyrosine kinase and is expressed in hemopoietic cells (1987), Mol. Cell. Biol., 7, 2267-2275.
[Zhang 1997] Zhang, W.; Smithgall, T.E.; Gmeiner, W.H. Sequential assignment and secondary structure determination for the Src homology 2 domain of hematopoietic cellular kinase (1997), FEBS Lett., 406, 131-135.
[Steele 1989a] Steele, R.E.; Irwin, M.Y.; Knudsen, C.L.; Collett, J.W.; Fero, J.B. The yes proto-oncogene is present in amphibians and contributes to the maternal RNA pool in the oocyte (1989), Oncogene Res., 4, 223-233.
[Hao 1991] Hao, Q.L.; Ferris, D.K.; White, G.; Heisterkamp, N.; Groffen, J. Nuclear and cytoplasmic location of the FER tyrosine kinase (1991), Mol. Cell. Biol., 11, 1180-1183.
[Mano 1990] Mano, H.; Ishikawa, F.; Nishida, J.; Hirai, H.; Takaku, F. A novel protein-tyrosine kinase, tec, is preferentially expressed in liver (1990), Oncogene, 5, 1781-1786.
[Merkel 1999] Merkel, A.L.; Atmosukarto, II; Stevens, K.; Rathjen, P.D.; Booker, G.W. Splice variants of the mouse Tec gene are differentially expressed in vivo (1999), Cytogenet. Cell Genet., 84, 132-139.
[Stanley 1991] Stanley, E.; Ralph, S.; McEwen, S.; Boulet, I.; Holtzman, D.A.; Lock, P.; Dunn, A.R. Alternatively spliced murine lyn mRNAs encode distinct proteins (1991), Mol. Cell. Biol., 11, 3399-3406.
[Hannig 1991] Hannig, G.; Ottilie, S.; Schartl, M. Conservation of structure and expression of the c-yes and fyn genes in lower vertebrates (1991), Oncogene, 6, 361-369.
[Colamonici 1994] Colamonici, O.; Yan, H.; Domanski, P.; Handa, R.; Smalley, D.; Mullersman, J.; Witte, M.; Krishnan, K.; Krolewski, J. Direct binding to and tyrosine phosphorylation of the alpha subunit of the type I interferon receptor by p135tyk2 tyrosine kinase (1994), Mol. Cell. Biol., 14, 8133-8142.
[Nada 1991] Nada, S.; Okada, M.; MacAuley, A.; Cooper, J.A.; Nakagawa, H. Cloning of a complementary DNA for a protein-tyrosine kinase that specifically phosphorylates a negative regulatory site of p60c-src (1991), Nature, 351, 69-72.
[Bennett 1994] Bennett, B.D.; Cowley, S.; Jiang, S.; London, R.; Deng, B.; Grabarek, J.; Groopman, J.E.; Goeddel, D.V.; Avraham, H. Identification and characterization of a novel tyrosine kinase from megakaryocytes (1994), J. Biol. Chem., 269, 1068-1074.
[Cance 1994] Cance, W.G.; Craven, R.J.; Bergman, M.; Xu, L.; Alitalo, K.; Liu, E.T. Rak, a novel nuclear tyrosine kinase expressed in epithelial cells (1994), Cell Growth Differ., 5, 1347-1355.
[Isakov 1995] Isakov, N.; Wange, R.L.; Burgess, W.H.; Watts, J.D.; Aebersold, R.; Samelson, L.E. ZAP-70 binding specificity to T cell receptor tyrosine-based activation motifs: the tandem SH2 domains of ZAP-70 bind distinct tyrosine-based activation motifs with varying affinity (1995), J. Exp. Med., 181, 375-380.
[Turner 1995] Turner, M.; Mee, P.J.; Costello, P.S.; Williams, O.; Price, A.A.; Duddy, L.P.; Furlong, M.T.; Geahlen, R.L.; Tybulewicz, V.L. Perinatal lethality and blocked B-cell development in mice lacking the tyrosine kinase Syk (1995), Nature, 378, 298-302.
[Islam 1995] Islam, K.B.; Rabbani, H.; Larsson, C.; Sanders, R.; Smith, C.I. Molecular cloning, characterization, and chromosomal localization of a human lymphoid tyrosine kinase related to murine Blk (1995), J. Immunol., 154, 1265-1272.
[Tamagnone 1994] Tamagnone, L.; Lahtinen, I.; Mustonen, T.; Virtaneva, K.; Francis, F.; Muscatelli, F.; Alitalo, R.; Smith, C.I.; Larsson, C.; Alitalo, K. BMX, a novel nonreceptor tyrosine kinase gene of the BTK/ITK/TEC/TXK family located in chromosome Xp22.2 (1994), Oncogene, 9, 3683-3688.
[Yang 1993] Yang, X.; Chung, D.; Cepko, C.L. Molecular cloning of the murine JAK1 protein tyrosine kinase and its expression in the mouse central nervous system (1993), J. Neurosci., 13, 3006-3017.
[Candotti 1997] Candotti, F.; Oakes, S.A.; Johnston, J.A.; Giliani, S.; Schumacher, R.F.; Mella, P.; Fiorini, M.; Ugazio, A.G.; Badolato, R.; Notarangelo, L.D.; Bozzi, F.; Macchi, P.; Strina, D.; Vezzoni, P.; Blaese, R.M.; O'Shea, J.J.; Villa, A. Structural and functional basis for JAK3-deficient severe combined immunodeficiency (1997), Blood, 90, 3996-4003.
[Macchi 1995] Macchi, P.; Villa, A.; Giliani, S.; Sacco, M.G.; Frattini, A.; Porta, F.; Ugazio, A.G.; Johnston, J.A.; Candotti, F.; O'Shea, J.J.; et al. Mutations of Jak-3 gene in patients with autosomal severe combined immune deficiency (SCID) (1995), Nature, 377, 65-68.
[Tanaka 1993] Tanaka, N.; Asao, H.; Ohtani, K.; Nakamura, M.; Sugamura, K. A novel human tyrosine kinase gene inducible in T cells by interleukin 2 (1993), FEBS Lett., 324, 1-5.
[Kamalati 1996] Kamalati, T.; Jolin, H.E.; Mitchell, P.J.; Barker, K.T.; Jackson, L.E.; Dean, C.J.; Page, M.J.; Gusterson, B.A.; Crompton, M.R. Brk, a breast tumor-derived non-receptor protein-tyrosine kinase, sensitizes mammary epithelial cells to epidermal growth factor (1996), J. Biol. Chem., 271, 30956-30963.
[Binari 1994] Binari, R.; Perrimon, N. Stripe-specific regulation of pair-rule genes by hopscotch, a putative Jak family tyrosine kinase in Drosophila (1994), Genes Dev., 8, 300-312.
[Gurniak 1996] Gurniak, C.B.; Berg, L.J. Murine JAK3 is preferentially expressed in hematopoietic tissues and lymphocyte precursor cells (1996), Blood, 87, 3151-3160.
[Witthuhn 1994] Witthuhn, B.A.; Silvennoinen, O.; Miura, O.; Lai, K.S.; Cwik, C.; Liu, E.T.; Ihle, J.N. Involvement of the Jak-3 Janus kinase in signalling by interleukins 2 and 4 in lymphoid and myeloid cells (1994), Nature, 370, 153-157.
[Fujimoto 1999] Fujimoto, J.; Sawamoto, K.; Okabe, M.; Takagi, Y.; Tezuka, T.; Yoshikawa, S.; Ryo, H.; Okano, H.; Yamamoto, T. Cloning and characterization of Dfak56, a homolog of focal adhesion kinase, in Drosophila melanogaster (1999), J. Biol. Chem., 274, 29196-29201.
[Burgaya 1997] Burgaya, F.; Toutant, M.; Studler, J.M.; Costa, A.; Le Bert, M.; Gelman, M.; Girault, J.A. Alternatively spliced focal adhesion kinase in rat brain with increased autophosphorylation activity (1997), J. Biol. Chem., 272, 28720-28725.
[Zhang 1995] Zhang, X.; Wright, C.V.; Hanks, S.K. Cloning of a Xenopus laevis cDNA encoding focal adhesion kinase (FAK) and expression during early development (1995), Gene, 160, 219-222.
[Hens 1995] Hens, M.D.; DeSimone, D.W. Molecular analysis and developmental expression of the focal adhesion kinase pp125FAK in Xenopus laevis (1995), Dev. Biol., 170, 274-288.
[Hunter 1995] Hunter, T. Protein kinases and phosphatases: the yin and yang of protein phosphorylation and signaling (1995), Cell, 80, 225-236.
[Teixeira 1999] Teixeira, J.; Kehas, D.J.; Antun, R.; Donahoe, P.K. Transcriptional regulation of the rat Mullerian inhibiting substance type II receptor in rodent Leydig cells (1999), Proc. Natl. Acad. Sci. USA, 96, 13831-13838.
[Vellucci 1997] Vellucci, V.F.; Reiss, M. Cloning and genomic organization of the human transforming growth factor-beta type I receptor gene (1997), Genomics, 46, 278-283.
[Berg 1997] Berg, J.N.; Gallione, C.J.; Stenzel, T.T.; et al. The activin receptor-like kinase 1 gene: genomic structure and mutations in hereditary hemorrhagic telangiectasia type 2 (1997), Am. J. Hum. Genet., 61, 60-67.
[Lu 1996] Lu, S.L.; Zhang, W.C.; Akiyama, Y.; Nomizu, T.; Yuasa, Y. Genomic structure of thetransforming growth factor beta type II receptor gene and its mutations in hereditary nonpolyposis colorectal cancers (1996), Cancer Res., 56, 4595-4598.
[Johnson 1996] Johnson, D.W.; Berg, J.N.; Baldwin, M.A.; Gallione, C.J.; Marondel, I.; Yoon, S.J.; Stenzel, T.T.; Speer, M.; Pericak-Vance, M.A.; Diamond, A.; Guttmacher, A.E.; Jackson, C.E.; Attisano, L.; Kucherlapati, R.; Porteous, M.E.; Marchuk, D.A. Mutations in the activin receptor-like kinase 1 gene in hereditary haemorrhagic telangiectasia type 2 (1996), Nat. Genet., 13, 189-195.
[Imbeaud 1995] Imbeaud, S.; Faure, E.; Lamarre, I.; Mattei, M.G.; di Clemente, N.; Tizard, R.; Carre-Eusebe, D.; Belville, C.; Tragethon, L.; Tonkin, C.; et al. Insensitivity to anti-mullerian hormone due to a mutation in the human anti-mullerian hormone receptor (1995), Nat. Genet., 11, 382-388.
[Lawler 1994] Lawler, S.; Candia, A.F.; Ebner, R.; Shum, L.; Lopez, A.R.; Moses, H.L.; Wright, C.V.; Derynck, R. The murine type II TGF-beta receptor has a coincident embryonic expression and binding preference for TGF-beta 1 (1994), Development, 120, 165-175.
[Franzen 1993] Franzen, P.; ten Dijke, P.; Ichijo, H.; Yamashita, H.; Schulz, P.; Heldin, C.H.; Miyazono, K. Cloning of a TGF beta type I receptor that forms a heteromeric complex with the TGF beta type II receptor (1993), Cell, 75, 681-692.
[Estevez 1993] Estevez, M.; Attisano, L.; Wrana, J.L.; Albert, P.S.; Massague, J.; Riddle, D.L. The daf-4 gene encodes a bone morphogenetic protein receptor controlling C. elegans dauer larva development (1993), Nature, 365, 644-649.
[Mathews 1992] Mathews, L.S.; Vale, W.W.; Kintner, C.R. Cloning of a second type of activin receptor and functional characterization in Xenopus embryos (1992), Science, 255, 1702-1705.
[Kondo 1991] Kondo, M.; Tashiro, K.; Fujii, G.; Asano, M.; Miyoshi, R.; Yamada, R.; Muramatsu, M.; Shiokawa, K. Activin receptor mRNA is expressed early in Xenopus embryogenesis and the level of the expression affects the body axis formation (1991), Biochem. Biophys. Res. Commun., 181, 684-690.
[Freeman 1989] Freeman, R.S.; Pickham, K.M.; Kanki, J.P.; Lee, B.A.; Pena, S.V.; Donoghue, D.J. Xenopus homolog of the mos protooncogene transforms mammalian fibroblasts and induces maturation of Xenopus oocytes (1989), Proc. Natl. Acad. Sci. USA, 86, 5805-5809.
[Sagata 1988] Sagata, N.; Oskarsson, M.; Copeland, T.; Brumbaugh, J.; Vande Woude, G.F. Function of c-mos proto-oncogene product in meiotic maturation in Xenopus oocytes (1988), Nature, 335, 519-525.
[Pazdernik 1999] Pazdernik, N.J.; Donner, D.B.; Goebl, M.G.; Harrington, M.A. Mouse receptor interacting protein 3 does not contain a caspase-recruiting or a death domain but induces apoptosis and activates NF-kappaB (1999), Mol. Cell. Biol., 19, 6500-6508.
[Honda 1995] Honda, R.; Tanaka, H.; Ohba, Y.; Yasuda, H. Mouse p87wee1 kinase is regulated by M-phase specific phosphorylation (1995), Chromosome Res., 3, 300-308.
[Takashima 2003] Takashima, Y.; Delfino, F.J.; Engen, J.R.; Superti-Furga, G.; Smithgall, T.E. Regulation of c-Fes tyrosine kinase activity by coiled-coil and SH2 domains: analysis with Saccharomyces cerevisiae (2003), Biochemistry, 42, 3567-3574.
[Tardif 2003] Tardif, S.; Dube, C.; Bailey, J.L. Porcine sperm capacitation and tyrosine kinase activity are dependent on bicarbonate and calcium but protein tyrosine phosphorylation is only associated with calcium (2003), Biol. Reprod., 68, 207-213.
[Ruschel 2004] Ruschel, A.; Ullrich, A. Protein tyrosine kinase Syk modulates EGFR signalling in human mammary epithelial cells (2004), Cell. Signal., 16, 1249-1261.
[Gao 2004] Gao, Z.; Lau, C.P.; Wong, T.M.; Li, G.R. Protein tyrosine kinase-dependent modulation of voltage-dependent potassium channels by genistein in rat cardiac ventricular myocytes (2004), Cell. Signal., 16, 333-341.
[Backlund 2005] Backlund, M.; Ingelman-Sundberg, M. Regulation of aryl hydrocarbon receptor signal transduction by protein tyrosine kinases (2005), Cell. Signal., 17, 39-48.
[Anastasiadou 2003] Anastasiadou, E.; Schwaller, J. Role of constitutively activated protein tyrosine kinases in malignant myeloproliferative disorders: an update (2003), Curr. Opin. Hematol., 10, 40-48.
[Tsai 2005] Tsai, W.B.; Zhang, X.; Sharma, D.; Wu, W.; Kinsey, W.H. Role of Yes kinase during early zebrafish development (2005), Dev. Biol., 277, 129-141.
[Grossmann 2004] Grossmann, A.H.; Kolibaba, K.S.; Willis, S.G.; Corbin, A.S.; Langdon, W.S.; Deininger, M.W.; Druker, B.J. Catalytic domains of tyrosine kinases determine the phosphorylation sites within c-Cbl (2004), FEBS Lett., 577, 555-562.
[Law 2003] Law, S.; Maiti, D.; Palit, A.; Chaudhuri, S. Role of biomodulators and involvement of protein tyrosine kinase on stem cell migration in normal and leukaemic mice (2003), Immunol. Lett., 86, 287-290.
[Du 2004] Du, X.L.; Gao, Z.; Lau, C.P.; Chiu, S.W.; Tse, H.F.; Baumgarten, C.M.; Li, G.R. Differential effects of tyrosine kinase inhibitors on volume-sensitive chloride current in human atrial myocytes: evidence for dual regulation by Src and EGFR kinases (2004), J. Gen. Physiol., 123, 427-439.
[Kim 2003b] Kim, H.Y.; Park, E.J.; Joe, E.H.; Jou, I. Curcumin suppresses Janus kinase-STAT inflammatory signaling through activation of Src homology 2 domain-containing tyrosine phosphatase 2 in brain microglia (2003), J. Immunol., 171, 6072-6079.
[Calvert-Evers 2003] Calvert-Evers, J.L.; Hammond, K.D. Temporal variations in protein tyrosine kinase activity in leukaemic cells: response to all-trans retinoic acid (2003), Mol. Cell. Biochem., 245, 23-30.
[Arnaud 2003] Arnaud, L.; Ballif, B.A.; Cooper, J.A. Regulation of protein tyrosine kinase signaling by substrate degradation during brain development (2003), Mol. Cell. Biol., 23, 9293-9302.
[Brdicka 2005] Brdicka, T.; Kadlecek, T.A.; Roose, J.P.; Pastuszak, A.W.; Weiss, A. Intramolecular regulatory switch in ZAP-70: analogy with receptor tyrosine kinases (2005), Mol. Cell. Biol., 25, 4924-4933.
[Ovrevik 2004] Ovrevik, J.; Lag, M.; Schwarze, P.; Refsnes, M. p38 and Src-ERK1/2 pathways regulate crystalline silica-induced chemokine release in pulmonary epithelial cells (2004), Toxicol. Sci., 81, 480-490.
[Kasprzycka 2006] Kasprzycka, M.; Majewski, M.; Wang, Z.J.; Ptasznik, A.; Wysocka, M.; Zhang, Q.; Marzec, M.; Gimotty, P.; Crompton, M.R.; Wasik, M.A. Expression and oncogenic role of Brk (PTK6/Sik) protein tyrosine kinase in lymphocytes (2006), Am. J. Pathol., 168, 1631-1641.
[Kemble 2006] Kemble, D.J.; Wang, Y.H.; Sun, G. Bacterial expression and characterization of catalytic loop mutants of SRC protein tyrosine kinase (2006), Biochemistry, 45, 14749-14754.
[Shi 2006] Shi, Y.; Tohyama, Y.; Kadono, T.; He, J.; Shahjahan Miah, S.M.; Hazama, R.; Tanaka, C.; Tohyama, K.; Yamamura, H. Protein-tyrosine kinase Syk is required for pathogen engulfment in complement-mediated phagocytosis (2006), Blood, 107, 4554-4562.
[Cortes 2007] Cortes, J.; Jabbour, E.; Kantarjian, H.; Yin, C.C.; Shan, J.; Obrien, S.; Garcia-Manero, G.; Giles, F.; Breeden, M.; Reeves, N.; Wierda, W.G.; Jones, D. Dynamics of BCR-ABL kinase domain mutations in chronic myeloid leukemia after sequential treatment with multiple tyrosine kinase inhibitors (2007), Blood, 110, 4005-4011.
[Tang 2007] Tang, X.; Feng, Y.; Ye, K. Src-family tyrosine kinase fyn phosphorylates phosphatidylinositol 3-kinase enhancer-activating Akt, preventing its apoptotic cleavage and promoting cell survival (2007), Cell Death Differ., 14, 368-377.
[Angelucci 2007] Angelucci, A.; Bologna, M. Targeting vascular cell migration as a strategy for blocking angiogenesis: the central role of focal adhesion protein tyrosine kinase family (2007), Curr. Pharm. Des., 13, 2129-2145.
[Nakayama 2006] Nakayama, Y.; Kawana, A.; Igarashi, A.; Yamaguchi, N. Involvement of the N-terminal unique domain of Chk tyrosine kinase in Chk-induced tyrosine phosphorylation in the nucleus (2006), Exp. Cell Res., 312, 2252-2263.
[Frenzel 2006] Frenzel, K.; Wallace, T.A.; McDoom, I.; Xiao, H.D.; Capecchi, M.R.; Bernstein, K.E.; Sayeski, P.P. A functional Jak2 tyrosine kinase domain is essential for mouse development (2006), Exp. Cell Res., 312, 2735-2744.
[Zarbock 2007] Zarbock, A.; Lowell, C.A.; Ley, K. Spleen tyrosine kinase Syk is necessary for E-selectin-induced alpha(L)beta(2) integrin-mediated rolling on intercellular adhesion molecule-1 (2007), Immunity, 26, 773-783.
[Nguyen 2006] Nguyen, J.; Gogusev, J.; Knapnougel, P.; Bauvois, B. Protein tyrosine kinase and p38 MAP kinase pathways are involved in stimulation of matrix metalloproteinase-9 by TNF-alpha in human monocytes (2006), Immunol. Lett., 106, 34-41.
[Tauchi 2006] Tauchi, T.; Ohyashiki, K. The second generation of BCR-ABL tyrosine kinase inhibitors (2006), Int. J. Hematol., 83, 294-300.
[Chong 2006] Chong, Y.P.; Chan, A.S.; Chan, K.C.; Williamson, N.A.; Lerner, E.C.; Smithgall, T.E.; Bjorge, J.D.; Fujita, D.J.; Purcell, A.W.; Scholz, G.; Mulhern, T.D.; Cheng, H.C. C-terminal Src kinase-homologous kinase (CHK), a unique inhibitor inactivating multiple active conformations of Src family tyrosine kinases (2006), J. Biol. Chem., 281, 32988-32999.
[Schmidt 2006] Schmidt, N.W.; Thieu, V.T.; Mann, B.A.; Ahyi, A.N.; Kaplan, M.H. Brutons tyrosine kinase is required for TLR-induced IL-10 production (2006), J. Immunol., 177, 7203-7210.
[Pereira 2007] Pereira, D.B.; Chao, M.V. The tyrosine kinase Fyn determines the localization of TrkB receptors in lipid rafts (2007), J. Neurosci., 27, 4859-4869.
[Szigligeti 2006] Szigligeti, P.; Neumeier, L.; Duke, E.; Chougnet, C.; Takimoto, K.; Lee, S.M.; Filipovich, A.H.; Conforti, L. Signalling during hypoxia in human T lymphocytes - critical role of the src protein tyrosine kinase p56Lck in the O2 sensitivity of Kv1.3 channels (2006), J. Physiol., 573, 357-370.
[He 2010] He, X.; Zheng, Z.; Song, T.; Wei, C.; Ma, H.; Ma, Q.; Zhang, Y.; Xu, Y.; Shi, W.; Ye, Q.; Zhong, H. c-Abl regulates estrogen receptor alpha transcription activity through its stabilization by phosphorylation (2010), Oncogene, 29, 2238-2251.
[Gelman 2014] Gelman, I.H. Androgen receptor activation in castration-recurrent prostate cancer: the role of Src-family and Ack1 tyrosine kinases (2014), Int. J. Biol. Sci., 10, 620-626.